MNXR182274: RXN-7763.c.metaexp.IDP_ITP

Reaction: ITP + phytyl phosphate = IDP + phytyl diphosphate
Mass and charge balanced.
EC numbers: 2.7.4.-

The same reaction in each source database:
- ModelSEED rxn37300 (RXN-7763.c.metaexp.IDP_ITP): H+ + ITP + phytolmonophosphate = IDP + Phytyl diphosphate
- ModelSEED rxn37310 (RXN-7763.d.metaexp.IDP_ITP): H+ + ITP + phytolmonophosphate = IDP + Phytyl diphosphate
- ModelSEED rxn37320 (RXN-7763.e.metaexp.IDP_ITP): H+ + ITP + phytolmonophosphate = IDP + Phytyl diphosphate
